MNXR201540: reaction in the MetaNetX namespace

Reaction: 2 malonyl-CoA (MNXM1106093) + (E)-caffeate (MNXM1370997) + H(+) (MNXM1) + ATP (MNXM3) = diphosphate (MNXM11) + 2 CO2 (MNXM13) + 2 CoA (MNXM727276) + AMP (MNXM728294) + hispidin (MNXM738258)
Mass and charge balanced.
Compounds:
- malonyl-CoA (MNXM1106093; chebi:57384), C24H33N7O19P3S, charge -5, SMILES CC(C)(COP(=O)([O-])OP(=O)([O-])OC[C@H]1O[C@@H](N2C=NC3=C2N=CN=C3N)[C@H](O)[C@@H]1OP(=O)([O-])[O-])[C@@H](O)C(=O)NCCC(=O)NCCSC(=O)CC(=O)[O-]
- (E)-caffeate (MNXM1370997; chebi:57770), C9H7O4, charge -1, SMILES O=C([O-])/C=C/C1=CC(O)=C(O)C=C1
- H(+) (MNXM1; mnx:PROTON), H, charge 1, SMILES [H+]
- ATP (MNXM3; chebi:30616), C10H12N5O13P3, charge -4, SMILES NC1=NC=NC2=C1N=CN2[C@@H]1O[C@H](COP(=O)([O-])OP(=O)([O-])OP(=O)([O-])[O-])[C@@H](O)[C@H]1O
- diphosphate (MNXM11; chebi:33019), HO7P2, charge -3, SMILES [H]OP(=O)([O-])OP(=O)([O-])[O-]
- CO2 (MNXM13; chebi:16526), CO2, charge 0, SMILES O=C=O
- CoA (MNXM727276; chebi:57287), C21H32N7O16P3S, charge -4, SMILES CC(C)(COP(=O)([O-])OP(=O)([O-])OC[C@H]1O[C@@H](N2C=NC3=C2N=CN=C3N)[C@H](O)[C@@H]1OP(=O)([O-])[O-])[C@@H](O)C(=O)NCCC(=O)NCCS
- AMP (MNXM728294; chebi:456215), C10H12N5O7P, charge -2, SMILES NC1=NC=NC2=C1N=CN2[C@@H]1O[C@H](COP(=O)([O-])[O-])[C@@H](O)[C@H]1O
- hispidin (MNXM738258; chebi:190288), C13H9O5, charge -1, SMILES O=C1C=C([O-])C=C(/C=C/C2=CC(O)=C(O)C=C2)O1

The same reaction in each source database:
- Rhea 71123: (E)-caffeate + 2 malonyl-CoA + ATP + H(+) = hispidin + AMP + 2 CO2 + diphosphate + 2 CoA
